Curated chemical-gene interactions, Comparative Toxicogenomics Database
Organism: Gobiocypris rarus

The compound results in increased expression of mRNA:
- AR, ER (PMID 20398951)

The compound results in decreased expression of mRNA:
- NR3C1 (PMID 19836090)

Compound: Atrazine (MeSH D001280)
